Protein: KLF8 (KLF transcription factor 8)
Species: Homo sapiens
Database: PhosphoSitePlus regulatory sites
Protein type: C2H2-type zinc finger protein; DNA-binding; Transcription factor
UniProt: O95600

Modified sites with a known effect (5):
- S48 phosphorylation: EYRSNMTsPTLLDAN | function: molecular association, regulation; protein stabilization; ubiquitination | process: cell motility, induced; transcription, induced | protein binding: NEDD4 (induced) | note: The phosphorylated form of KLF8 is ubiquitinated and degraded to protect the unphosphorylated form from degradation | PMID 27293988; 30972179
- K67 acetylation: PALFNDIkIEPPEEL | process: transcription, inhibited | PMID 21416054
- K67 sumoylation: PALFNDIkIEPPEEL | process: cell cycle regulation; transcription, altered | PMID 16617055
- K93 acetylation: PVDLSFHkPKAPLQP | function: sumoylation; molecular association, regulation | process: cell cycle regulation; transcription, inhibited | protein binding: CTBP1 (disrupted) | note: inhibits sumoylation at KLF8-K67 | PMID 21416054
- K95 acetylation: DLSFHKPkAPLQPAS | function: sumoylation; molecular association, regulation | process: cell cycle regulation; transcription, inhibited | protein binding: CTBP1 (disrupted) | note: inhibits sumoylation at KLF8-K67 | PMID 21416054
